Type: protein
Organism: Homo sapiens

Curated causal relations that act on it:
1. iloprost (chemical) up-regulates the activity of [this protein] by chemical activation.
  Evidence (PMID 31160049; Homo sapiens, HEK-293A cell; Ligand-GPCR dataset): Here we systematically quantified ligand-induced interactions between 148 GPCRs and all 11 unique G alpha subunit C-termini. For each receptor, we probed chimeric G alpha subunit activation via a transforming growth factor-alpha (TGF alpha) shedding response in HEK293 cells lacking endogenous Gq/11- and G12/13- signaling.   We defined positive coupling if any member of the subfamily scored LogRAi ≥ -1 and negative coupling if all of the members scored LogRAi < -1 (Figure 3A-B). ROC analysis gives AUC = 0.78 (Figure S4A) when considering high-confidence known coupling data and suggested a threshold of LogRAi ≥ -1.0 for defining true couplings.   The score associated to this interaction has a LogRAi ≥ -1.0.
2. PRKCA (Protein kinase C alpha type) acts, with unknown effect, on [this protein] by phosphorylation at Ser328 (TPLSQLAsGRRDPRA).
  Evidence (PMID 9722557; Homo sapiens, HEK-293 cell): These results indicate that PKC-dependent phosphorylation is of critical importance to homologous regulation of hIP. Ser-328 is a primary site for PKC phosphorylation of hIP.

Regulated entity: PTGIR
Identifier: P43119
Protein name: Prostacyclin receptor